GPX3: pathway-derived functional interactions
Reactome functional interaction network. Organism: Homo sapiens.

- GPX3 is acted on by [expression control] HIF1A.